Pathway figure: The eIF2 kinase regulated signaling pathways
Paper: Old target new approach: an alternate NF-κB activation pathway via translation inhibition. Csaba F. Lászlí, et al. Mol Cell Biochem. ;328(1-2):9-16. PMC2740372, F2

Caption: The eIF2 kinase regulated signaling pathways. A number of stimuli achieve eIF2α phosphorylation through the four known eIF2α kinases. The graphical representation of the molecular network was generated through the use of Pathway Studio 6 (Ariadne Genomics®). All lines are supported by at least one reference from previously published literature stored in the Pathway Studio database
